MNXR134428: (S)-4-Amino-5-oxopentanoate:NADP+ 5-oxidoreductase

Reaction: (S)-4-amino-5-oxopentanoate + H(+) + NADP(+) + phosphate = L-alpha-glutamyl phosphate + NADPH
Mass and charge balanced.
EC numbers: 1.2.1.41 (glutamate-5-semialdehyde dehydrogenase)

The same reaction in each source database:
- ModelSEED rxn02990 ((S)-4-Amino-5-oxopentanoate:NADP+ 5-oxidoreductase; (phosphorylationg)): NADP + Phosphate + L-Glutamate1-semialdehyde = NADPH + H+ + L-Glutamyl 1-phosphate
